CASC3: pathway-derived functional interactions
Reactome functional interaction network. Organism: Homo sapiens.

- CASC3 acts on [catalysis, same complex, shared input] C9ORF78, CACTIN, DDX41, DHX8, FAM32A, FAM50A, LENG1, NKAP, NXF1, NXF2, NXT1, PRKRIP1, PRPF18, SDE2, SLU7, STEEP1.
- CASC3 acts on [catalysis, shared input] CWF19L2, GCFC2, TFIP11.
- CASC3 acts on and is acted on by [catalysis, same complex, shared input] DHX15.
- CASC3 is acted on by [activation, same complex, shared input] AAAS, NDC1, NUP107, NUP133, NUP153, NUP155, NUP160, NUP188, NUP205, NUP210, NUP214, NUP35, NUP37, NUP42, NUP43, NUP50, NUP54, NUP58, NUP62, NUP85, NUP88, NUP93, NUP98, POM121, POM121C, RAE1, RANBP2, SEC13, SEH1L, TPR.
- CASC3 is acted on by [activation] GLE1.
- CASC3 is acted on by [catalysis, same complex, shared input] ACIN1, ALYREF, AQR, BCAS2, BUD31, CCDC12, CDC40, CDC5L, CHERP, CLP1, CPSF6, CPSF7, CRNKL1, CTNNBL1, CWC15, CWC22, DDX39B, DDX46, DDX5, EFTUD2, EIF4A3, FUS, GTF2F1, GTF2F2, HNRNPA1, HNRNPA2B1, HNRNPA3, HNRNPC, HNRNPD, HNRNPF, HNRNPH1, HNRNPH2, HNRNPK, HNRNPL, HNRNPM, HNRNPR, HNRNPU, HSPA8, ISY1, MTREX, NCBP1, NCBP2, NUDT21, PCBP1, PCBP2, PCF11, PHF5A, PLRG1, PNN, POLR2A, POLR2B, POLR2C, POLR2D, POLR2E, POLR2F, POLR2G, POLR2H, POLR2I, POLR2J, POLR2K, POLR2L, PPIE, PPIL1, PPIL2, PPIL3, PQBP1, PRCC, PRPF19, PRPF8, PTBP1, PUF60, RBM10, RBM17, RBM22, RBMX, RNPS1, SAP18, SMNDC1, SNRNP200, SNRNP40, SNRPA1, SNRPB, SNRPB2, SNRPD1, SNRPD2, SNRPD3, SNRPE, SNRPF, SNRPG, SNRPN, SNW1, SRRM1, SRRM2, SRRT, SRSF1, SRSF10, SRSF11, SRSF12, SRSF2, SRSF3, SRSF4, SRSF5, SRSF6, SRSF7, SRSF8, SRSF9, TRA2B, U2SURP, WBP11, XAB2, YBX1, ZNF830.
- CASC3 is acted on by [catalysis, shared input] BUD13, CWC27, DDX42, DHX16, GPKOW, MFAP1, RBMX2, RNF113A, SF3A1, SF3A2, SF3A3, SF3B1, SF3B2, SF3B3, SF3B4, SF3B5, SF3B6, SNIP1.
- CASC3 is functionally linked, without direction, to [same complex, shared input] CHTOP, CWC25, DDX39A, DHX35, DHX38, EIF4G1, ETF1, FAU, GPATCH1, GSPT1, GSPT2, MAGOH, MAGOHB, NSRP1, PABPC1, POLDIP3, PPIG, PPIL4, PPP2CA, PPP2R1A, PPP2R2A, PPWD1, RBM8A, RPL10, RPL10A, RPL11, RPL12, RPL13, RPL13A, RPL14, RPL15, RPL17, RPL18, RPL18A, RPL19, RPL21, RPL22, RPL23, RPL23A, RPL24, RPL26, RPL27, RPL27A, RPL28, RPL29, RPL3, RPL30, RPL31, RPL32, RPL34, RPL35, RPL35A, RPL36, RPL36A, RPL37, RPL37A, RPL38, RPL39, RPL4, RPL41, RPL5, RPL6, RPL7, RPL7A, RPL8, RPL9, RPLP0, RPLP1, RPLP2, RPS10, RPS11, RPS12, RPS13, RPS14, RPS15, RPS15A, RPS16, RPS17, RPS18, RPS19, RPS2, RPS20, RPS21, RPS23, RPS24, RPS25, RPS26, RPS27, RPS27A, RPS28, RPS29, RPS3, RPS3A, RPS4X, RPS4Y1, RPS5, RPS6, RPS7, RPS8, RPS9, RPSA, SARNP, SMG1, SMG5, SMG6, SMG7, SMG8, SMG9, SYF2, THOC1, THOC2, THOC3, THOC5, THOC6, THOC7, UBA52, UPF1, UPF3B, WDR70, YJU2, ZC3H11A.
- CASC3 is functionally linked, without direction, to [same complex] CPSF1, CPSF2, CPSF3, CPSF4, CSTF1, CSTF2, CSTF2T, CSTF3, FIP1L1, PABPN1, PAPOLA, SYMPK, U2AF1, U2AF1L4, U2AF2, UPF2, UPF3A, WDR33.
- CASC3 is functionally linked, without direction, to [shared input] DCP1A, PNRC2.